A compound

## Properties
* Formula: C3H7N3O3
* Exact mass: 133.0487
* Mol weight: 133.11

## Reactions
* Allantoate + H2O <=> this compound + Ammonia + CO2 (R02423, EC 3.5.3.9)
* this compound + H2O <=> (S)-Ureidoglycolate + Ammonia (R05554, EC 3.5.3.26)
* this compound + Glyoxylate <=> Glycine + Oxalureate (R10908, EC 2.6.1.112)
* Allantoate + Orthophosphate <=> this compound + Carbamoyl phosphate (R12703, EC 2.1.3.16)

## Pathways
* Purine metabolism (map00230)
* Metabolic pathways (map01100)
* Microbial metabolism in diverse environments (map01120)

The compound described above: (S)-Ureidoglycine
KEGG compound C02091
Also called: (S)-(Carbamoylamino)glycine

## Cross-references
* PubChem: 5176
* KNApSAcK: C00007467
* PDB-CCD: UGY[PDBj]
* NIKKAJI: J2.735.485H
